Curated chemical-gene interactions, Comparative Toxicogenomics Database
Organism: Homo sapiens

Effects on cell and tissue processes:
- [Niclosamide co-treated with [[the compound binds to Palladium binds to Chlorine] which binds to Saccharin]] results in increased activation of cysteine-type endopeptidase activity involved in apoptotic process, in MCF-7 Cells, Neoplastic Stem Cells (PMID 26234907)
- [[Niclosamide co-treated with [[the compound binds to Palladium binds to Chlorine] which binds to Saccharin]] results in increased activation of cysteine-type endopeptidase activity involved in apoptotic process] which results in increased cleavage of KRT18 protein, in MCF-7 Cells, Neoplastic Stem Cells (PMID 26234907)
- [[the compound binds to Palladium binds to Chlorine] which binds to Saccharin] which results in increased apoptotic chromosome condensation, in MCF-7 Cells, Neoplastic Stem Cells (PMID 26234907)
- Niclosamide promotes the reaction [[[the compound binds to Palladium binds to Chlorine] which binds to Saccharin] which results in increased apoptotic chromosome condensation], in MCF-7 Cells, Neoplastic Stem Cells (PMID 26234907)
- [[the compound binds to Palladium binds to Chlorine] which binds to Saccharin] which results in increased positive regulation of cell death, in MCF-7 Cells, Neoplastic Stem Cells (PMID 26234907)
- Niclosamide promotes the reaction [[[the compound binds to Palladium binds to Chlorine] which binds to Saccharin] which results in increased positive regulation of cell death], in MCF-7 Cells, Neoplastic Stem Cells (PMID 26234907)

Compound: 2,2',2''-terpyridine (MeSH C013278)
